Lanosterol
Mus musculus, Comparative Toxicogenomics Database, MeSH D007810

Lanosterol results in increased activity of protein:
- Nr1h5 (PMID 17567710)

Interactions in context:
- Lanosterol analog inhibits the reaction [EPHX1 protein results in increased metabolism of cholesterol alpha-oxide] (PMID 2043152)
- Lanosterol analog inhibits the reaction [EPHX2 protein results in increased metabolism of stilbene oxide analog] (PMID 2043152)

Effects on cell and tissue processes:
- [NB 598 results in decreased positive regulation of cholesterol biosynthetic process] which results in decreased abundance of Lanosterol (PMID 16330322)
- [Ro 48-8071 results in decreased positive regulation of cholesterol biosynthetic process] which results in decreased abundance of Lanosterol (PMID 16330322)
